MNXR131241: protein-S-isoprenylcysteine O-methyltransferase

Reaction: S-adenosyl-L-homocysteine + N-Acetyl-S-3,3-dimethylallyl-L-cysteine methyl ester = (S)-S-adenosyl-L-methionine + N-Acetyl-S-3,3-dimethylallyl-L-cysteine
Not balanced or not checked.
Compounds:
- S-adenosyl-L-homocysteine (MNXM1102167; chebi:57856), C14H20N6O5S, charge 0, SMILES NC1=NC=NC2=C1N=CN2[C@@H]1O[C@H](CSCC[C@H]([NH3+])C(=O)[O-])[C@@H](O)[C@H]1O
- N-Acetyl-S-3,3-dimethylallyl-L-cysteine methyl ester (MNXM168487; sabiorkM:27592)
- (S)-S-adenosyl-L-methionine (MNXM1363766; chebi:142094), C15H23N6O5S, charge 1, SMILES C[S@@+](CC[C@H]([NH3+])C(=O)[O-])C[C@H]1O[C@@H](N2C=NC3=C2N=CN=C3N)[C@H](O)[C@@H]1O
- N-Acetyl-S-3,3-dimethylallyl-L-cysteine (MNXM168486; sabiorkM:27593)
EC numbers: 2.1.1.100 (protein-S-isoprenylcysteine O-methyltransferase)

The same reaction in each source database:
- SABIO-RK 12337: S-Adenosyl-L-methionine + N-Acetyl-S-3,3-dimethylallyl-L-cysteine = S-Adenosyl-L-homocysteine + N-Acetyl-S-3,3-dimethylallyl-L-cysteine methyl ester
